Regulator: GTF2B (general transcription factor IIB)
Species: Homo sapiens
Database: CollecTRI2
Regulator class: DNA-binding transcription factor
Content: signed links from curated resources and from text mining of abstracts (ExTRI2); counts in brackets are statements of an increase or a decrease

Activated targets (17):
- ABCC2 (ATP binding cassette subfamily C member 2): ExTRI2; PMID 28024697
- ANGPTL4 (angiopoietin like 4): ExTRI2; PMID 31428774
- BGLAP (bone gamma-carboxyglutamate protein): ExTRI2; PMID 8990171
- CNTN2 (contactin 2): ExTRI2; PMID 7609077
- HSF1 (heat shock transcription factor 1): ExTRI2; PMID 35080342
- IFNA1 (interferon alpha 1): ExTRI2; PMID 18768974
- IGHD (immunoglobulin heavy constant delta): ExTRI2; PMID 8490964
- ITGA1 (integrin subunit alpha 1): ExTRI2; PMID 37293163
- ITGA2 (integrin subunit alpha 2): ExTRI2; PMID 33227664
- JUN (Jun proto-oncogene, AP-1 transcription factor subunit): ExTRI2 (2 up, 0 down); PMID 15994313, 23176534
- LGALS4 (galectin 4): ExTRI2; PMID 9372910
- LHCGR (luteinizing hormone/choriogonadotropin receptor): ExTRI2 (2 up, 1 down); PMID 12972613, 30496042, 12943729
- LYZ (lysozyme): ExTRI2; PMID 3040258
- MYC (MYC proto-oncogene, bHLH transcription factor): ExTRI2; PMID 17141659
- SEC14L2 (SEC14 like lipid binding 2): ExTRI2; PMID 7707527
- TBP (TATA-box binding protein): ExTRI2; PMID 7775419, 8332911, 8670811, 7671313, 8051080
- YY1 (YY1 transcription factor): ExTRI2; PMID 8137426

Repressed targets (2):
- TBPL1 (TATA-box binding protein like 1): ExTRI2; PMID 10523649
- CTDP1 (CTD phosphatase 1): ExTRI2; PMID 15723518, 12578358, 15723517

Targets with no sign in the literature, given a positive sign by the database's default rules (21):
- CTSZ (cathepsin Z): ExTRI2; PMID 26574648
- BDKRB1 (bradykinin receptor B1): ExTRI2, TRRUST; PMID 15705059
- DBF4 (DBF4-CDC7 kinase regulatory subunit): ExTRI2; PMID 27341472
- HBB (hemoglobin subunit beta): ExTRI2; PMID 23519692
- ASNS (asparagine synthetase (glutamine-hydrolyzing)): ExTRI2; PMID 15385533
- SPP1 (secreted phosphoprotein 1): ExTRI2; PMID 20609221
- ADH1A (alcohol dehydrogenase 1A (class I), alpha polypeptide): ExTRI2; PMID 9225179
- HBG1 (hemoglobin subunit gamma 1): ExTRI2; PMID 14645237
- NMT1 (N-myristoyltransferase 1): ExTRI2; PMID 9225179
- AIP (AHR interacting HSP90 co-chaperone): ExTRI2; PMID 34932801
- CLC (Charcot-Leyden crystal galectin): ExTRI2; PMID 23836882
- ODC1 (ornithine decarboxylase 1): ExTRI2; PMID 8890958
- CDKN1A (cyclin dependent kinase inhibitor 1A): ExTRI2; PMID 19487575
- MTUS1 (microtubule associated scaffold protein 1): ExTRI2; PMID 8639326
- HNF4A (hepatocyte nuclear factor 4 alpha): ExTRI2; PMID 16980607
- DAP (death associated protein): ExTRI2; PMID 26574648
- IGFBP2 (insulin like growth factor binding protein 2): ExTRI2; PMID 33227664
- SSU72 (SSU72 homolog, RNA polymerase II CTD phosphatase): ExTRI2; PMID 29158257
- ALDH1A1 (aldehyde dehydrogenase 1 family member A1): ExTRI2; PMID 3222251
- LPL (lipoprotein lipase): ExTRI2; PMID 7642649
- APOE (apolipoprotein E): ExTRI2; PMID 8621472
